S-adenosyl-L-methionine:trans-resveratrol 3-O-methyltransferase
KEGG reaction R09870

## Equation
S-Adenosyl-L-methionine + Resveratrol <=> S-Adenosyl-L-homocysteine + 3-Methoxy-4',5-dihydroxy-trans-stilbene

## Compounds
  S-Adenosyl-L-methionine (C00019, C15H22N6O5S)
  S-Adenosyl-L-homocysteine (C00021, C14H20N6O5S)
  Resveratrol (C03582, C14H12O3)
  3-Methoxy-4',5-dihydroxy-trans-stilbene (C20154, C15H14O3)

## Substrate-product pairs
  S-Adenosyl-L-methionine / S-Adenosyl-L-homocysteine (RC00003)
  Resveratrol / 3-Methoxy-4',5-dihydroxy-trans-stilbene (RC00392)

## Enzymes
  trans-resveratrol di-O-methyltransferase (EC 2.1.1.240)

## Comment
  the first step of two-step reaction (see R09872, R09870+R09871)

## Cross-references
  RHEA: 32114
